Text mining of the figure suggests these Homo sapiens genes: PCNAP1, PCNA, EZH2, HULC, NDUFA13, DLEU2, FOXA1, MSL2, DLL4, STAT3, NOTCH1, APOBEC3C, APOBEC3B

Caption: Proposed mechanisms for the role of covalently closed circular DNA in hepatocarcinogenesis. A: Modulation of miR-154/PCNA/covalently closed circular DNA (cccDNA) signaling; B: Modulation of HBV X protein (HBx)/STAT3/miR-539/APOBEC3B; C: Positive feedback loop of HULC and HBx/MSL2/cccDNA; D: HBx/DLEU2 interaction to activate cccDNA; E: HBx/DLL4/Notch 1 signaling pathway; F: Reduction of cccDNA levels to avoid immune recognition.
Paper: Role of hepatitis B virus in development of hepatocellular carcinoma: Focus on covalently closed circular DNA . Claryssa Bianca, et al. World J Hepatol. 2022 May 27;14(5):866-884. PMC9157711, F2
Pathway figure: Hepatitis B virus in development of hepatocellular carcinoma: Focus on covalently closed circular DNA
